Ligand: Pipotiazine
Organism: Homo sapiens

Receptors in cell-cell communication lists:
1. DRD2 (Dopamine receptor D2): listed by MetaLinksDB; metabolite binding; score 955; metabolite inhibition
2. DRD3 (Dopamine receptor D3): listed by MetaLinksDB; metabolite binding; score 946
3. HTR1A (5-hydroxytryptamine receptor 1A): listed by MetaLinksDB; metabolite binding; score 800; metabolite inhibition